AMFR
Type: protein
Organism: Homo sapiens
Identifier: Q9UKV5
Protein name: E3 ubiquitin-protein ligase AMFR

Curated causal relations that act on it:
- GPI (Glucose-6-phosphate isomerase) up-regulates AMFR by binding.
  Evidence (PMID 12527360; Homo sapiens): Pgi is a housekeeping gene encoding phosphoglucose isomerase (pgi) a glycolytic enzyme that also functions as a cytokine (autocrine motility factor (amf)/neuroleukin/maturation factor) upon secretion from the cell and binding to its 78 kda seven-transmembrane domain receptor (gp78/amf-r)
- UFD1 (Ubiquitin recognition factor in ER-associated degradation protein 1) up-regulates the activity of AMFR by binding.
  Evidence (PMID 17681147): Here we show that Ufd1 directly interacts with gp78 and functions as a cofactor. Ufd1 enhances the E3 activity of gp78, accelerates the ubiquitination and degradation of reductase, and eventually promotes receptor-mediated uptake of low-density lipoprotein.
- Ub:E2 (complex: E2 conjugating enzyme, Ubiquitin) up-regulates the activity of AMFR by ubiquitination.
  Evidence (PMID 34199813; Homo sapiens): The ubiquitination process is mediated sequentially by three classes of enzymes consisting of a Ub-activating enzyme E1, a Ub-conjugating enzyme E2, and a Ub ligase E3. Ub is first activated by E1 in an adenosine 5′-triphosphate (ATP)-dependent manner t
- CDK5 (Cyclin-dependent kinase 5) destabilizes AMFR by phosphorylation at Ser516 (SIRPALNsPVERPSS).
  Evidence (PMID 28528366; Homo sapiens, HEK-293 cell): We found that GP78 expression is decreased in MPTP-based cellular and animal PD models, and CDK5 directly phosphorylated GP78 at Ser516, which promoted the ubiquitination and degradation of GP78.
- TRIM25 (E3 ubiquitin/ISG15 ligase TRIM25) destabilizes AMFR by polyubiquitination.
  Evidence (PMID 24810856; Homo sapiens, HEK-293 cell): We further demonstrate that TRIM25 ubiquitylates gp78 and that overexpression of TRIM25 accelerates the degradation of gp78. Our data suggest that TRIM25 not only cooperates with gp78 in polyubiquitylation of AMF but also gauges the steady-state level of gp78.